pde6c (ZFIN:ZDB-GENE-040426-1664)
GO-CAM causal activity model. Organism: Danio rerio.

Annotated activities:
- pde6c acts causally upstream of or within photoreceptor cell maintenance [PMID 20053919]
- pde6c acts causally upstream of or within embryonic retina morphogenesis in camera-type eye [PMID 23365220]
- pde6c acts causally upstream of or within visual perception [PMID 28817700]